GTP 7,8-8,9-dihydrolase (cyclizing, formate-releasing, diphosphate-releasing)
KEGG reaction R10348

Equation:
GTP + H2O <=> 7,8-Dihydroneopterin 2',3'-cyclic phosphate + Formate + Diphosphate

Compounds:
  H2O (C00001, H2O)
  Diphosphate (C00013, H4P2O7)
  GTP (C00044, C10H16N5O14P3)
  Formate (C00058, CH2O2)
  7,8-Dihydroneopterin 2',3'-cyclic phosphate (C20567, C9H12N5O6P)

Substrate-product pairs:
  GTP / Formate (RC02504)
  GTP / 7,8-Dihydroneopterin 2',3'-cyclic phosphate (RC03131)

Pathways:
  Folate biosynthesis (map00790)
  Metabolic pathways (map01100)

Enzymes:
  GTP cyclohydrolase IV (EC 3.5.4.39)

Orthologs:
  GTP cyclohydrolase IV (mptA, K17488)

Cross-references:
  RHEA: 25863
